SLC27A4 (Homo sapiens): relations recorded in Recon X
These relations were computed from reaction records, so a cited paper may support only one of the underlying steps.

SLC27A4 catalyses a step that follows the step catalysed by AACS [PMID 9, 2009, 10518211, 12623130, 12856180, 16357361 and 4 more]; AANAT [PMID 9, 2009, 8661026, 10518211, 10722724, 12856180 and 7 more]; ACAT2 [PMID 9, 2009, 10518211, 12856180, 15653672, 15733928 and 5 more]; ACOT12 [PMID 9, 2009, 6109001, 10518211, 12856180, 15653672 and 7 more]; ACOT6 [PMID 9, 2009, 9153233, 10092594, 10518211, 10578051 and 13 more]; ACP2 [PMID 9, 2009, 3741411, 6884990, 10518211, 10884298 and 9 more]; ACP3 [PMID 9, 2009, 3741411, 6884990, 10518211, 10884298 and 9 more]; ACP5 [PMID 9, 2009, 3741411, 6884990, 10518211, 10884298 and 9 more]; ACP6 [PMID 9, 2009, 3741411, 6884990, 10518211, 10884298 and 9 more]; ACSL1 [PMID 9, 2009, 10518211, 12856180, 15292367, 16357361 and 4 more]; ACSL3 [PMID 9, 2009, 10518211, 12856180, 15292367, 16357361 and 4 more]; ACSL4 [PMID 9, 2009, 10518211, 12856180, 15292367, 16357361 and 4 more]; AGPAT1 [PMID 9, 2009, 838734, 10518211, 12856180, 15653672 and 5 more]; AGPAT2 [PMID 9, 2009, 10518211, 12856180, 15653672, 16357361 and 4 more]; AGPAT4 [PMID 9, 2009, 10518211, 12856180, 15653672, 16357361 and 4 more]; AGPAT5 [PMID 9, 2009, 10518211, 12856180, 15653672, 16357361 and 4 more]; ALDH1A3 [PMID 9, 2009, 6884990, 10518211, 12810727, 12856180 and 5 more]; ALDH3A1 [PMID 9, 2009, 6884990, 10518211, 12810727, 12856180 and 5 more]; ALDH3B1 [PMID 9, 2009, 6884990, 10518211, 12810727, 12856180 and 5 more]; ALDH3B2 [PMID 9, 2009, 6884990, 10518211, 12810727, 12856180 and 5 more]; ALPG [PMID 9, 2009, 3741411, 6884990, 10518211, 10884298 and 9 more]; ALPI [PMID 9, 2009, 3741411, 6884990, 10518211, 10884298 and 9 more]; ALPL [PMID 9, 2009, 3741411, 6884990, 10518211, 10884298 and 9 more]; ALPP [PMID 9, 2009, 3741411, 6884990, 10518211, 10884298 and 9 more]; ATP1A1 [PMID 8833915, 9159180, 9878842, 10456317, 12856180, 15522816].
SLC27A4 catalyses a step that follows the step catalysed by ATP1A2 [PMID 8833915, 9159180, 9878842, 10456317, 12856180, 15522816]; ATP1A3 [PMID 8833915, 9159180, 9878842, 10456317, 12856180, 15522816]; ATP1A4 [PMID 8833915, 9159180, 9878842, 10456317, 12856180, 15522816]; ATP1B1 [PMID 8833915, 9159180, 9878842, 10456317, 12856180, 15522816]; ATP1B2 [PMID 8833915, 9159180, 9878842, 10456317, 12856180, 15522816]; ATP1B3 [PMID 8833915, 9159180, 9878842, 10456317, 12856180, 15522816]; ATP1B4 [PMID 8833915, 9159180, 9878842, 10456317, 12856180, 15522816]; BAAT [PMID 9, 2009, 9153233, 10092594, 10518211, 10578051 and 16 more]; CHAT [PMID 9, 2009, 10518211, 10861222, 12856180, 15653672 and 5 more]; CLTRN [PMID 9878842, 12856180, 15522816, 15632147, 18195088, 18400692 and 2 more]; COASY [PMID 9, 2009, 10518211, 11923312, 12856180, 15653672 and 5 more]; CPT1A [PMID 9, 44, 2009, 1988962, 3955080, 7551818 and 41 more]; CPT1B [PMID 9, 44, 2009, 1988962, 3955080, 7551818 and 41 more]; CPT1C [PMID 9, 44, 2009, 1988962, 3955080, 7551818 and 40 more]; CPT2 [PMID 9, 44, 2009, 1528846, 1988962, 3955080 and 41 more]; DGAT1 [PMID 9, 2009, 10518211, 11481335, 12856180, 15653672 and 5 more]; DGAT2 [PMID 9, 2009, 10518211, 11481335, 12856180, 15653672 and 5 more]; ELOVL4 [PMID 9, 2009, 10518211, 11138005, 12856180, 15189125 and 7 more]; ENPP1 [PMID 9, 2009, 3741411, 6884990, 10518211, 10884298 and 9 more]; FASN [PMID 9, 2009, 2669958, 7567999, 9878842, 10518211 and 10 more]; GNPAT [PMID 9, 2009, 9459311, 9536089, 10518211, 12856180 and 6 more]; GNPNAT1 [PMID 9, 2009, 10518211, 12856180, 15653672, 16357361 and 4 more]; GPAT4 [PMID 9, 2009, 10518211, 12856180, 15653672, 16357361 and 4 more]; GPD2 [PMID 9, 2009, 1924964, 2009071, 2884217, 7341659 and 8 more]; HIBCH [PMID 9, 2009, 8824301, 10518211, 12856180, 13457352 and 6 more].
SLC27A4 catalyses a step that follows the step catalysed by HMGCR [PMID 9, 2009, 6833883, 10518211, 10698924, 12856180 and 8 more]; HMGCS1 [PMID 9, 2009, 1358203, 7913309, 10518211, 12856180 and 6 more]; HMGCS2 [PMID 9, 2009, 1358203, 7893153, 10518211, 12856180 and 6 more]; IDH1 [PMID 9, 2009, 1735445, 1988962, 2355017, 6361812 and 8 more]; IDH2 [PMID 9, 2009, 1735445, 1988962, 2355017, 6361812 and 8 more]; LEFTY1 [PMID 9, 2009, 438652, 6173037, 10518211, 10749848 and 8 more]; LIPA [PMID 9, 2009, 10518211, 12856180, 20086080]; LIPF [PMID 9, 2009, 1379598, 1783385, 2753032, 3304425 and 4 more]; LIPG [PMID 9, 2009, 1379598, 1783385, 2753032, 3304425 and 4 more]; MOGAT1 [PMID 9, 2009, 10518211, 12856180, 15653672, 16357361 and 4 more]; MOGAT2 [PMID 9, 2009, 10518211, 12856180, 15653672, 16357361 and 4 more]; NUDT12 [PMID 9, 2009, 3741411, 6884990, 10518211, 10884298 and 9 more]; OLAH [PMID 9159116, 9878842, 12856180, 15522816]; PIGW [PMID 9, 2009, 10518211, 12856180, 14517336, 16357361 and 4 more]; PLA2G10 [PMID 9, 2009, 8300559, 9188469, 9272153, 9886417 and 7 more]; PLA2G12A [PMID 9, 2009, 8300559, 9188469, 9272153, 9886417 and 7 more]; PLA2G1B [PMID 9, 2009, 8300559, 9188469, 9272153, 9886417 and 7 more]; PLA2G2A [PMID 9, 2009, 8300559, 9188469, 9272153, 9886417 and 7 more]; PLA2G2D [PMID 9, 2009, 8300559, 9188469, 9272153, 9886417 and 7 more]; PLA2G2E [PMID 9, 2009, 8300559, 9188469, 9272153, 9886417 and 7 more]; PLA2G2F [PMID 9, 2009, 8300559, 9188469, 9272153, 9886417 and 7 more]; PLA2G3 [PMID 9, 2009, 10518211, 10713052, 12856180, 20086080]; PLA2G5 [PMID 9, 2009, 8300559, 9188469, 9272153, 9886417 and 7 more]; PNLIP [PMID 9, 2009, 1379598, 1783385, 2753032, 3304425 and 4 more]; PNLIPRP1 [PMID 9, 2009, 1379598, 1783385, 2753032, 3304425 and 4 more].
SLC27A4 catalyses a step that follows the step catalysed by PNLIPRP2 [PMID 9, 2009, 1379598, 1783385, 2753032, 3304425 and 4 more]; PYCR1 [PMID 9, 2009, 438652, 6173037, 10518211, 10749848 and 8 more]; PYCR2 [PMID 9, 2009, 438652, 6173037, 10518211, 10749848 and 8 more]; PYCR3 [PMID 9, 2009, 438652, 6173037, 10518211, 10749848 and 8 more]; RRM1 [PMID 1324004, 2206910, 9878842, 12719981, 12856180, 14722772 and 5 more]; RRM2 [PMID 1324004, 2206910, 9878842, 12719981, 12856180, 14722772 and 5 more]; RRM2B [PMID 1324004, 2206910, 9878842, 12719981, 12856180, 14722772 and 5 more]; SAT1 [PMID 9, 2009, 7873553, 10518211, 12803540, 12856180 and 6 more]; SAT2 [PMID 9, 2009, 10518211, 12803540, 12856180, 15653672 and 5 more]; SLC10A2 [PMID 6469982, 7592981, 8132774, 9109432, 9878842, 12851823 and 3 more]; SLC12A1 [PMID 7629105, 8640224, 9878842, 10617769, 12657561, 12739168 and 2 more]; SLC12A3 [PMID 8528245, 8670281, 8812482, 9878842, 12739168, 12856180 and 1 more]; SLC13A1 [PMID 9878842, 10811962, 11161786, 12856180, 15522816]; SLC13A2 [PMID 8946005, 8967342, 9878842, 12177002, 12445824, 12856180 and 1 more]; SLC13A3 [PMID 9878842, 10099705, 10794676, 12856180, 15522816]; SLC13A4 [PMID 9878842, 10535998, 12856180, 15522816, 15607730]; SLC13A5 [PMID 8946005, 8967342, 9878842, 12177002, 12445824, 12856180 and 1 more]; SLC17A1 [PMID 8815811, 9878842, 12750889, 12759754, 12811560, 12856180 and 1 more]; SLC17A2 [PMID 8815811, 9878842, 12750889, 12759754, 12811560, 12856180 and 1 more]; SLC17A3 [PMID 8815811, 9878842, 12750889, 12759754, 12811560, 12856180 and 1 more]; SLC17A4 [PMID 8815811, 9878842, 12750889, 12759754, 12811560, 12856180 and 1 more]; SLC1A1 [PMID 9878842, 12856180, 14530974, 15522816]; SLC1A2 [PMID 9878842, 12856180, 14530974, 15522816]; SLC1A4 [PMID 9878842, 11824937, 12856180, 14502423, 14530974, 15522816]; SLC1A5 [PMID 9878842, 12856180, 14530974, 15522816].
SLC27A4 catalyses a step that follows the step catalysed by SLC1A6 [PMID 9878842, 12856180, 14530974, 15522816]; SLC1A7 [PMID 9878842, 12856180, 14530974, 15522816]; SLC20A1 [PMID 8815811, 9878842, 12750889, 12759754, 12811560, 12856180 and 1 more]; SLC22A5 [PMID 9878842, 10747860, 10891391, 10930503, 11133652, 11325958 and 4 more]; SLC23A1 [PMID 9878842, 10471399, 10556483, 10556521, 10631088, 11396616 and 5 more]; SLC24A2 [PMID 9478004, 9878842, 10484410, 10662833, 11294880, 12379639 and 3 more]; SLC24A3 [PMID 9478004, 9878842, 10484410, 10662833, 11294880, 12379639 and 3 more]; SLC25A16 [PMID 9, 2009, 10518211, 12856180, 14598172, 16357361 and 4 more]; SLC25A20 [PMID 9878842, 10823827, 12856180, 15522816]; SLC27A2 [PMID 9, 2009, 9878842, 10479480, 10518211, 12856180 and 6 more]; SLC27A3 [PMID 9, 2009, 9878842, 10518211, 12856180, 15522816 and 1 more]; SLC27A5 [PMID 9878842, 10479480, 12856180, 15522816]; SLC28A2 [PMID 9878842, 12856180, 12856181, 15522816]; SLC28A3 [PMID 9878842, 12856180, 12856181, 15522816]; SLC33A1 [PMID 9, 2009, 10518211, 12856180, 16357361, 16868315 and 3 more]; SLC34A2 [PMID 8815811, 9878842, 12750889, 12759754, 12811560, 12856180 and 1 more]; SLC34A3 [PMID 8815811, 9878842, 12750889, 12759754, 12811560, 12856180 and 1 more]; SLC38A1 [PMID 1348489, 1376926, 7534987, 8954799, 9878842, 10391915 and 12 more]; SLC38A2 [PMID 1348489, 7534987, 8954799, 9878842, 10747860, 10891391 and 10 more]; SLC38A3 [PMID 9878842, 10823827, 12845534, 12856180, 15522816, 18195088]; SLC38A4 [PMID 1348489, 1376926, 7534987, 8954799, 9878842, 10391915 and 12 more]; SLC38A5 [PMID 9878842, 10823827, 12845534, 12856180, 15522816, 18195088]; SLC3A1 [PMID 9878842, 12856180, 14770310, 15522816]; SLC3A2 [PMID 1348489, 1376926, 7534987, 8954799, 9878842, 10391915 and 12 more]; SLC4A10 [PMID 9878842, 12856180, 14722772, 15522816].
SLC27A4 catalyses a step that follows the step catalysed by SLC4A7 [PMID 9878842, 10993873, 11875267, 12856180, 14722772, 15522816]; SLC4A8 [PMID 9878842, 12856180, 14722772, 15522816]; SLC5A1 [PMID 1372904, 2490366, 7537337, 7789985, 8063771, 8559252 and 13 more]; SLC5A10 [PMID 1372904, 1415574, 7537337, 7789985, 8282810, 9878842 and 6 more]; SLC5A11 [PMID 1372904, 7537337, 7789985, 9878842, 12039040, 12133831 and 4 more]; SLC5A12 [PMID 1372904, 1415574, 7537337, 7789985, 8282810, 9878842 and 6 more]; SLC5A2 [PMID 1372904, 1415574, 7537337, 7789985, 8282810, 9878842 and 6 more]; SLC5A3 [PMID 1372904, 1415574, 2490366, 7537337, 7789985, 8063771 and 17 more]; SLC5A5 [PMID 1372904, 2490366, 7537337, 7789985, 8063771, 8559252 and 11 more]; SLC5A7 [PMID 9878842, 11027560, 11068039, 12675135, 12856180, 15522816]; SLC5A9 [PMID 1372904, 1415574, 7537337, 7789985, 8282810, 9878842 and 7 more]; SLC6A1 [PMID 9878842, 12719981, 12856180, 15522816]; SLC6A11 [PMID 9878842, 12719981, 12856180, 15522816]; SLC6A12 [PMID 9878842, 12719981, 12856180, 15522816]; SLC6A13 [PMID 9878842, 12719981, 12856180, 15522816]; SLC6A14 [PMID 1348489, 1376926, 7534987, 8954799, 9878842, 10391915 and 15 more]; SLC6A2 [PMID 9878842, 12719981, 12856180, 15522816]; SLC6A20 [PMID 9878842, 12856180, 15522816, 15632147, 18195088, 18400692 and 2 more]; SLC6A3 [PMID 9878842, 12719981, 12856180, 15522816]; SLC6A4 [PMID 9878842, 12719981, 12856180, 15522816]; SLC6A5 [PMID 9878842, 12719981, 12856180, 15522816]; SLC6A6 [PMID 1324004, 2206910, 8010975, 9878842, 12719981, 12856180 and 5 more]; SLC6A7 [PMID 9878842, 12719981, 12856180, 15522816]; SLC6A8 [PMID 9878842, 12719981, 12856180, 15522816]; SLC7A1 [PMID 1348489, 1376926, 7534987, 8954799, 9878842, 10391915 and 12 more].
SLC27A4 catalyses a step that follows the step catalysed by SLC7A2 [PMID 1348489, 1376926, 7534987, 8954799, 9878842, 10391915 and 12 more]; SLC7A3 [PMID 1348489, 1376926, 7534987, 8954799, 9878842, 10391915 and 12 more]; SLC7A5 [PMID 9878842, 12856180, 14770309, 14770310, 15522816]; SLC7A6 [PMID 9878842, 11546643, 12856180, 14770309, 14770310, 15522816 and 1 more]; SLC7A7 [PMID 9878842, 11546643, 12856180, 14770310, 15522816, 18195088]; SLC7A9 [PMID 9878842, 12811560, 12856180, 15522816]; SLC8A2 [PMID 2484986, 9878842, 12406570, 12856180, 15522816]; SLC9A1 [PMID 2536298, 2581505, 7631746, 7759094, 8199403, 8595899 and 6 more]; SLC9A2 [PMID 2536298, 2581505, 7631746, 7759094, 8199403, 8595899 and 6 more]; SLC9A3 [PMID 2536298, 2581505, 7631746, 7759094, 8199403, 8595899 and 6 more]; SLC9A4 [PMID 2536298, 2581505, 7631746, 7759094, 8199403, 8595899 and 6 more]; SLC9A7 [PMID 9878842, 11279194, 12856180, 15522816, 15522866]; SLC9A8 [PMID 9878842, 11279194, 12856180, 15522816, 15522866]; SOAT1 [PMID 9, 2009, 8407899, 9020103, 9857049, 10518211 and 8 more]; SOAT2 [PMID 9, 2009, 9756920, 10518211, 12856180, 15653672 and 5 more]; SPTLC1 [PMID 9, 2009, 9363775, 10518211, 12856180, 15653672 and 5 more]; SPTLC2 [PMID 9, 2009, 9363775, 10518211, 12856180, 15653672 and 5 more].
SLC27A4 catalyses a step that precedes the step catalysed by AACS [PMID 9, 2009, 10518211, 12623130, 12856180, 16357361 and 4 more]; ABCD1 [PMID 9, 2009, 10518211, 12856180, 16357361, 16868315 and 5 more]; ABCD2 [PMID 16357361, 16868315, 17495600, 17901542, 18854420]; ACSL1 [PMID 9, 2009, 1531127, 9878842, 10518211, 12856180 and 7 more]; ACSL3 [PMID 9, 2009, 1531127, 9878842, 10518211, 12856180 and 7 more]; ACSL4 [PMID 9, 2009, 10518211, 12856180, 15292367, 16357361 and 4 more]; ACSL5 [PMID 1531127, 9878842, 12856180, 15522816]; AGPAT1 [PMID 9, 2009, 10518211, 12856180, 20086080]; AGPAT2 [PMID 9, 2009, 10518211, 12856180, 20086080]; AGPAT4 [PMID 9, 2009, 10518211, 12856180, 20086080]; AGPAT5 [PMID 9, 2009, 10518211, 12856180, 20086080]; AK1 [PMID 9, 2009, 10518211, 12856180, 15653672, 16357361 and 4 more]; AK5 [PMID 9, 2009, 9434148, 10215863, 10518211, 12856180 and 6 more]; AK7 [PMID 9, 2009, 10518211, 12856180, 15653672, 16357361 and 4 more]; ALDH1A3 [PMID 9, 2009, 10518211, 11579996, 11946484, 12856180 and 5 more]; ALDH3A1 [PMID 9, 2009, 10518211, 11579996, 11946484, 12856180 and 5 more]; ALDH3B1 [PMID 9, 2009, 10518211, 11579996, 11946484, 12856180 and 5 more]; ALDH3B2 [PMID 9, 2009, 10518211, 11579996, 11946484, 12856180 and 5 more]; AMPD1 [PMID 9, 2009, 1400401, 2345176, 10518211, 12856180 and 6 more]; AMPD2 [PMID 9, 2009, 1400401, 2345176, 7646062, 10518211 and 8 more]; AMPD3 [PMID 9, 2009, 1400401, 2345176, 10518211, 12856180 and 6 more]; ATP1A1 [PMID 8833915, 9159180, 9878842, 10456317, 12856180, 15522816]; ATP1A2 [PMID 8833915, 9159180, 9878842, 10456317, 12856180, 15522816]; ATP1A3 [PMID 8833915, 9159180, 9878842, 10456317, 12856180, 15522816]; ATP1A4 [PMID 8833915, 9159180, 9878842, 10456317, 12856180, 15522816].
SLC27A4 catalyses a step that precedes the step catalysed by ATP1B1 [PMID 8833915, 9159180, 9878842, 10456317, 12856180, 15522816]; ATP1B2 [PMID 8833915, 9159180, 9878842, 10456317, 12856180, 15522816]; ATP1B3 [PMID 8833915, 9159180, 9878842, 10456317, 12856180, 15522816]; ATP1B4 [PMID 8833915, 9159180, 9878842, 10456317, 12856180, 15522816]; BAAT [PMID 9, 2009, 10518211, 11980911, 12856180, 16357361 and 4 more]; CLTRN [PMID 9878842, 12856180, 15522816, 15632147, 18195088, 18400692 and 2 more]; CPT1A [PMID 9, 2009, 1988962, 10518211, 12856180, 16357361 and 4 more]; CPT1B [PMID 9, 2009, 1988962, 10518211, 12856180, 16357361 and 4 more]; CPT1C [PMID 9, 2009, 1988962, 10518211, 12856180, 16357361 and 4 more]; CPT2 [PMID 9, 2009, 1988962, 10518211, 12856180, 16357361 and 4 more]; CYP4A11 [PMID 7679927, 8274222, 9878842, 11996015, 12856180, 15522816]; DGAT1 [PMID 9, 2009, 10518211, 11481335, 12856180, 20086080]; DGAT2 [PMID 9, 2009, 10518211, 11481335, 12856180, 20086080]; FADS2 [PMID 9, 2009, 10518211, 12856180, 20086080]; FASN [PMID 9, 2009, 2669958, 9759482, 10518211, 11756679 and 9 more]; GNPAT [PMID 9, 2009, 9459311, 10518211, 12856180, 20086080]; GPAT4 [PMID 9, 2009, 10518211, 12856180, 20086080]; GPD2 [PMID 9, 2009, 1924964, 2009071, 2884217, 7341659 and 8 more]; LEFTY1 [PMID 9, 2009, 438652, 6173037, 10518211, 10749848 and 8 more]; MOGAT1 [PMID 9, 2009, 10518211, 12856180, 20086080]; MOGAT2 [PMID 9, 2009, 10518211, 12856180, 20086080]; NT5C2 [PMID 9, 2009, 10518211, 11133996, 12856180, 15653672 and 5 more]; OLAH [PMID 9159116, 9878842, 12856180, 15522816]; OXSM [PMID 9, 2009, 9759482, 10518211, 12856180, 14598172 and 6 more]; PIGW [PMID 9, 2009, 10518211, 12856180, 14517336, 20086080].
SLC27A4 catalyses a step that precedes the step catalysed by PRPS1 [PMID 9, 2009, 10518211, 12856180, 16357361, 16868315 and 3 more]; PRPS2 [PMID 9, 2009, 10518211, 12856180, 16357361, 16868315 and 3 more]; PYCR1 [PMID 9, 2009, 438652, 6173037, 10518211, 10749848 and 8 more]; PYCR2 [PMID 9, 2009, 438652, 6173037, 10518211, 10749848 and 8 more]; PYCR3 [PMID 9, 2009, 438652, 6173037, 10518211, 10749848 and 8 more]; RRM1 [PMID 9, 2009, 1324004, 2206910, 9878842, 10518211 and 12 more]; RRM2 [PMID 9, 2009, 1324004, 2206910, 9878842, 10518211 and 12 more]; RRM2B [PMID 9, 2009, 1324004, 2206910, 9878842, 10518211 and 12 more]; SCD [PMID 9, 2009, 10518211, 12856180, 14967823, 20086080]; SLC10A2 [PMID 6469982, 7592981, 8132774, 9109432, 9878842, 12851823 and 3 more]; SLC12A1 [PMID 7629105, 8640224, 9878842, 10617769, 12657561, 12739168 and 2 more]; SLC12A3 [PMID 8528245, 8670281, 8812482, 9878842, 12739168, 12856180 and 1 more]; SLC13A1 [PMID 9878842, 10811962, 11161786, 12856180, 15522816]; SLC13A2 [PMID 8946005, 8967342, 9878842, 12177002, 12445824, 12856180 and 1 more]; SLC13A3 [PMID 9878842, 10099705, 10794676, 12856180, 15522816]; SLC13A4 [PMID 9878842, 10535998, 12856180, 15522816, 15607730]; SLC13A5 [PMID 8946005, 8967342, 9878842, 12177002, 12445824, 12856180 and 1 more]; SLC17A1 [PMID 8815811, 9878842, 12750889, 12759754, 12811560, 12856180 and 1 more]; SLC17A2 [PMID 8815811, 9878842, 12750889, 12759754, 12811560, 12856180 and 1 more]; SLC17A3 [PMID 8815811, 9878842, 12750889, 12759754, 12811560, 12856180 and 1 more]; SLC17A4 [PMID 8815811, 9878842, 12750889, 12759754, 12811560, 12856180 and 1 more]; SLC1A1 [PMID 9878842, 12856180, 14530974, 15522816]; SLC1A2 [PMID 9878842, 12856180, 14530974, 15522816]; SLC1A4 [PMID 9878842, 11824937, 12856180, 14502423, 14530974, 15522816]; SLC1A5 [PMID 9878842, 12856180, 14530974, 15522816].
SLC27A4 catalyses a step that precedes the step catalysed by SLC1A6 [PMID 9878842, 12856180, 14530974, 15522816]; SLC1A7 [PMID 9878842, 12856180, 14530974, 15522816]; SLC20A1 [PMID 8815811, 9878842, 12750889, 12759754, 12811560, 12856180 and 1 more]; SLC22A5 [PMID 9878842, 10747860, 10891391, 10930503, 11133652, 11325958 and 4 more]; SLC23A1 [PMID 9878842, 10471399, 10556483, 10556521, 10631088, 11396616 and 5 more]; SLC24A2 [PMID 9478004, 9878842, 10484410, 10662833, 11294880, 12379639 and 3 more]; SLC24A3 [PMID 9478004, 9878842, 10484410, 10662833, 11294880, 12379639 and 3 more]; SLC25A20 [PMID 9878842, 10823827, 12856180, 15522816]; SLC27A2 [PMID 9, 2009, 9878842, 10479480, 10518211, 12856180 and 6 more]; SLC27A5 [PMID 9878842, 10479480, 12856180, 15522816]; SLC28A2 [PMID 9878842, 12856180, 12856181, 15522816]; SLC28A3 [PMID 9878842, 12856180, 12856181, 15522816]; SLC34A2 [PMID 8815811, 9878842, 12750889, 12759754, 12811560, 12856180 and 1 more]; SLC34A3 [PMID 8815811, 9878842, 12750889, 12759754, 12811560, 12856180 and 1 more]; SLC38A1 [PMID 1348489, 1376926, 7534987, 8954799, 9878842, 10391915 and 12 more]; SLC38A2 [PMID 1348489, 7534987, 8954799, 9878842, 10747860, 10891391 and 10 more]; SLC38A3 [PMID 9878842, 10823827, 12845534, 12856180, 15522816, 18195088]; SLC38A4 [PMID 1348489, 1376926, 7534987, 8954799, 9878842, 10391915 and 12 more]; SLC38A5 [PMID 9878842, 10823827, 12845534, 12856180, 15522816, 18195088]; SLC3A1 [PMID 9878842, 12856180, 14770310, 15522816]; SLC3A2 [PMID 1348489, 1376926, 7534987, 8954799, 9878842, 10391915 and 12 more]; SLC4A10 [PMID 9878842, 12856180, 14722772, 15522816]; SLC4A7 [PMID 9878842, 10993873, 11875267, 12856180, 14722772, 15522816]; SLC4A8 [PMID 9878842, 12856180, 14722772, 15522816]; SLC5A1 [PMID 1372904, 2490366, 7537337, 7789985, 8063771, 8559252 and 13 more].
SLC27A4 catalyses a step that precedes the step catalysed by SLC5A10 [PMID 1372904, 1415574, 7537337, 7789985, 8282810, 9878842 and 6 more]; SLC5A11 [PMID 1372904, 7537337, 7789985, 9878842, 12039040, 12133831 and 4 more]; SLC5A12 [PMID 1372904, 1415574, 7537337, 7789985, 8282810, 9878842 and 6 more]; SLC5A2 [PMID 1372904, 1415574, 7537337, 7789985, 8282810, 9878842 and 6 more]; SLC5A3 [PMID 1372904, 1415574, 2490366, 7537337, 7789985, 8063771 and 17 more]; SLC5A5 [PMID 1372904, 2490366, 7537337, 7789985, 8063771, 8559252 and 11 more]; SLC5A7 [PMID 9878842, 11027560, 11068039, 12675135, 12856180, 15522816]; SLC5A9 [PMID 1372904, 1415574, 7537337, 7789985, 8282810, 9878842 and 7 more]; SLC6A1 [PMID 9878842, 12719981, 12856180, 15522816]; SLC6A11 [PMID 9878842, 12719981, 12856180, 15522816]; SLC6A12 [PMID 9878842, 12719981, 12856180, 15522816]; SLC6A13 [PMID 9878842, 12719981, 12856180, 15522816]; SLC6A14 [PMID 1348489, 1376926, 7534987, 8954799, 9878842, 10391915 and 15 more]; SLC6A2 [PMID 9878842, 12719981, 12856180, 15522816]; SLC6A20 [PMID 9878842, 12856180, 15522816, 15632147, 18195088, 18400692 and 2 more]; SLC6A3 [PMID 9878842, 12719981, 12856180, 15522816]; SLC6A4 [PMID 9878842, 12719981, 12856180, 15522816]; SLC6A5 [PMID 9878842, 12719981, 12856180, 15522816]; SLC6A6 [PMID 1324004, 2206910, 8010975, 9878842, 12719981, 12856180 and 5 more]; SLC6A7 [PMID 9878842, 12719981, 12856180, 15522816]; SLC6A8 [PMID 9878842, 12719981, 12856180, 15522816]; SLC7A1 [PMID 1348489, 1376926, 7534987, 8954799, 9878842, 10391915 and 12 more]; SLC7A2 [PMID 1348489, 1376926, 7534987, 8954799, 9878842, 10391915 and 12 more]; SLC7A3 [PMID 1348489, 1376926, 7534987, 8954799, 9878842, 10391915 and 12 more]; SLC7A5 [PMID 9878842, 12856180, 14770309, 14770310, 15522816].
SLC27A4 catalyses a step that precedes the step catalysed by SLC7A6 [PMID 9878842, 11546643, 12856180, 14770309, 14770310, 15522816 and 1 more]; SLC7A7 [PMID 9878842, 11546643, 12856180, 14770310, 15522816, 18195088]; SLC7A9 [PMID 9878842, 12811560, 12856180, 15522816]; SLC8A2 [PMID 2484986, 9878842, 12406570, 12856180, 15522816]; SLC9A1 [PMID 2536298, 2581505, 7631746, 7759094, 8199403, 8595899 and 6 more]; SLC9A2 [PMID 2536298, 2581505, 7631746, 7759094, 8199403, 8595899 and 6 more]; SLC9A3 [PMID 2536298, 2581505, 7631746, 7759094, 8199403, 8595899 and 6 more]; SLC9A4 [PMID 2536298, 2581505, 7631746, 7759094, 8199403, 8595899 and 6 more]; SLC9A7 [PMID 9878842, 11279194, 12856180, 15522816, 15522866]; SLC9A8 [PMID 9878842, 11279194, 12856180, 15522816, 15522866]; SOAT1 [PMID 9, 2009, 10518211, 12856180, 20086080]; SOAT2 [PMID 9, 2009, 10518211, 12856180, 20086080]; SPTLC1 [PMID 9, 2009, 10518211, 12856180, 20086080]; SPTLC2 [PMID 9, 2009, 10518211, 12856180, 20086080].
SLC27A4 controls consumption of coenzyme A(4-) [PMID 9, 2009, 10518211, 12856180, 15653672, 16357361 and 4 more]; hexadecanoic acid [PMID 9, 2009, 10518211, 12856180, 19631310, 20086080]; linoleate [PMID 9, 2009, 10518211, 12856180, 20086080]; oleic acid [PMID 9, 2009, 10518211, 12856180, 19631310, 20086080]; trans-vaccenate(1-) [PMID 16357361, 16868315, 17495600, 17901542].
SLC27A4 controls production of adenosine 5'-monophosphate [PMID 9, 2009, 10518211, 12856180, 16357361, 16868315 and 3 more]; palmitoyl-CoA(4-) [PMID 9, 2009, 10518211, 12856180, 20086080].
SLC27A4 controls transport of the chemical Sodium [PMID 9878842, 12856180, 15522816]; hexadecanoic acid [PMID 9878842, 10518211, 12235169, 12556534, 12856180, 15522816].